Curated chemical-gene interactions, Comparative Toxicogenomics Database
Organism: Mus musculus

The compound results in increased expression of mRNA:
- Abcb1b, Abhd4, Abl1, Acad11, Acox3, Ada, Adamts2, Adamts7, Adcy7, Adrb2, Afap1, Ahcyl2, Ahnak, Ak1, Aldh4a1, Alox5, Aox4, Apaf1, Apol8, Aqp3, Arap2, Arhgap22, Arhgap23, Arhgef4, Art3, Asb1, Atp13a2, Atp6v1a, Axl, Bag4, Bbc3, Bhlha15, Bmp7, Btg1, Btg2, Cacna1b, Cad, Camk2a, Cand2, Canx, Carhsp1, Casp3, Cfap263, Ccdc117, Ccng1, Ccnl1, Ccpg1, Cct4, Cd109, Cd24a, Cd55, Cd80, Cdh1, Cdkn1c, Cdkn2b, Cdv3, Celf5, Ces2e, Cfap45, Cgref1, Chd9, Clk1, Col7a1, Commd3, Cox7b, Cryab, Csn3, Cuedc1, Dab2, Ddit4l, Dedd2, Def6, Des, Dgka, Dhh, Dmpk, Dna2, Dnajb5, Dock9, Dpep3, Dsc2, Dusp2, Eda2r, Efs, Egfr, Elovl2, Eng, Epb41l4b, Ercc5, Ermp1, Errfi1, Espn, Etaa1, Ets1, Exoc3l2, Fam171a1, Fbp1, Fbxw7, Fcgbp, Fgfbp3, Fos, Fosl1, Foxj1, Frmd8, Gabarapl2, Galnt6, Gata6, Gatm, Gca, H2aj, Hebp2, Hectd3, Hic1, Hmgcll1, Hmgcr, Hoxa5, Hoxc13, Hspa1a, Hyal1, Idi1, Iffo1, Igdcc4, Igfbp7, Iqgap1, Itgav, Jak3, Kbtbd11, Kcne5, Kcnj4, Kcnk6, Kif1c, Kit, Klhl10, Klhl26, Klhl42, Laptm5, Limch1, Lpin1, Lrrc28, Lss, Ltb4r1, Malat1, Man2b1, Map3k6, Marchf7, Mbnl2, Mcam, Mdm2, Mettl6, Mgat2 (PMID 16788091)
- Micall2, Mmel1, Ms4a10, Mst1, Mtarc1, Mtmr10, Mybpc2, Myo9b, N4bp1, Naa20, Nadk, Nanos1, Ncan, Nefh, Nf1, Nomo1, Notch3, Noxo1, Nphp4, Nsd2, Nsmaf, Olfm1, P2ry6, Pabir2, Pabpc2, Pafah2, Palld, Pbxip1, Pcdhgc3, Pcgf3, Pcx, Pdcd6ip, Pdrg1, Perp, Pheta1, Phlda3, Pid1, Pidd1, Pigt, Plcd4, Plekha6, Plekho2, Plk2, Plxna1, Pm20d1, Polk, Ppm1d, Ppp1r14a, Ppp2r2c, Pros1, Prps2, Prtg, Psmd11, Ptges, Ptp4a2, Ptprv, Purb, Rab23, Rab37, Rab40c, Rap2a, Rap2b, Rbl2, Rc3h2, Rev1, Rhob, Rln1, Rnf144a, Rnf26, Rprd1a, Rprm, Rtkn, Rusc2, Sbk1, Sbsn, Scn1b, Scn3b, Scoc, Sct, Scx, Sdc4, Sdsl, Selenon, Sfrp2, Shisa4, Sidt2, Sirt4, Slc19a2, Slc25a17, Slc25a3, Slc29a4, Slc34a3, Slc38a2, Slc5a9, Slc66a3, Slc6a15, Smarca5, Snai1, Snx20, Sp6, Spag4, Srp72, St14, Stat1, Stox1, Sult4a1, Synm, Sytl1, Tas1r1, Tbc1d2, Tbc1d8, Tcf19, Tef, Tek, Terc, Timp2, Tmem19, Tmem38a, Tmprss6, Tmtc1, Tnfrsf10b, Tnfrsf18, Tor1b, Traf4, Tram1l1, Trp53inp1, Trp73, Tsc2, Ttll6, Tug1, Ube2i, Ulk1, Unc45b, Vkorc1, Vwce, Whrn, Wnt3, Wnt3a, Wnt9a, Wwp1, Zc3h11a, Zfp365, Zfp451, Zfp455, Zfp750, Zhx1 (PMID 16788091)

The compound results in decreased expression of mRNA:
- Acaa2, Acnat2, Anp32a, Aptx, B3gnt2, B9d2, Bloc1s5, Brcc3, Cables1, Ca4, Cbr3, Cckbr, Cd47, Cdc42ep5, Xtbd1, Cdkn3, Cenpl, Cep70, Cerk, Cflar, Cisd2, Clybl, Cmtm7, Cntnap2, Copg1, Cryzl1, Dctn3, Dcun1d1, Ddah2, Ddx6, Dnajc16, Dnajc22, Dnmt3b, Dtwd1, Dus4l, Dynlt2b, Ece2, Emp1, F3, Fbxo15, Fgfbp1, Frat1, Fzd2, G0s2, Gch1, Gemin7, Glrx3, Gng2, Gpsm2, Gpx7, Grik5, Grtp1, Gtsf1l, Guca1a, H2ac6, Habp4, Hhip, Hpgd, Igfbp6, Impa2, Irx2, Itm2b, Itpka, Jam2, Kdm5b, Klf13, Klf9, Klk1, Krt42, Krtcap3, Lifr, Lsm1, Lsm11, Lurap1l, Ly6g6e, Manba, Mcur1, Med11, Mia, Miip, Mnat1, Mok, Mras, Mrpl15, Mt4, Mxd3, Myc, Myl4, Myl7, Ndrg3, Ndufa1, Nfs1, Nkain4, Nosip, Nr5a1, Nudt19, Nudt2, Nusap1, Oip5, Otx2, Pacrgl, Pbk, Pdxk, Pfdn5, Phlda2, Pir, Pla2g5, Plpp3, Pttg1, Rabac1, Rabepk, Rasgrp2, Rassf2, Rdh5, Rexo1, Rigi, Rmrp, S100a10, Sapcd1, Senp7, Sil1, Sipa1l2, Slain1, Snhg7, Snx24, Socs2, Srpk2, St6galnac3, Stc2, Sun2, Syce2, Szrd1, Tada2a, Taf9, Tdp1, Tdrd12, Tes, Tesmin, Tmem17, Vma12, Tmem37, Tmem40, Tnfaip8l1, Trh, Trim2, Ttc39b, Tyms, Uhrf2, Vegfc, Wasf2 (PMID 16788091)
- Wdsub1, Wipf1, Ypel1, Zdbf2, Zfp296, Zfp407, Zmat4, Zmat5 (PMID 16788091)

Compound: 3-(4'-hydroxy-3'-adamantylbiphenyl-4-yl)acrylic acid (MeSH C472791)
